# SEM1
Organism: Homo sapiens
Identifier: P60896
Protein name: 26S proteasome complex subunit SEM1

Regulation collected from pathway and interaction resources:
- Signalling regulators without a cited paper, each inhibits SEM1: SNCA [Wang]
- E2F4 (Transcription factor E2F4) regulates transcription of SEM1 [HTRIdb; PMID 17531812]
- FOXP3 (Forkhead box protein P3) regulates transcription of SEM1 [HTRIdb; PMID 20554955]
- Small molecules without a cited paper, each acts on SEM1: 11556711, 25183872, 387447 [CancerDrugsDB]
- Binding partners, no direction known: PAAF1 [HINT, Wang; PMID 24811749, 35271311]; PCID2 [BioGRID, DIP, HINT, HPRD, HuRI, IntAct, Lit-BM-17, SPIKE; PMID 22343721, 35271311, 16189514, 32296183, 16239144, 24515614, 17145710]; PSMC2 [HINT, Wang; PMID 24811749, 35271311]; PSMC5 [HINT, Wang; PMID 30479383, 35271311]; PSMD10 [HINT, Wang; PMID 24811749, 35271311]; PSMD11 [HINT, Wang; PMID 27342858, 35271311]; PSMD3 [HINT, IntAct, Lit-BM-17, Wang; PMID 17563742, 27342858, 27428775, 27791164, 28541292, 29636472, 30479383, 32783951, 35271311, 35477760, 35858375, 25416956, 15610744, 16239144, 18775730, 24515614]; PSMD6 [HINT, Lit-BM-17, Wang; PMID 17563742, 27342858, 27428775, 27791164, 28292943, 28541292, 29636472, 30479383, 32783951, 35271311, 35477760, 35858375, 18775730, 24515614]; PSMD8 [HINT, Wang; PMID 30479383]; PSME1 [HINT, Wang; PMID 24811749, 35271311]; PSME4 [HINT, Wang; PMID 24811749, 35271311]; RAD23B [HINT, Wang; PMID 24811749, 35271311]; UBC [BioGRID, HINT; PMID 34272906, 24811749]; UBE3C [HINT, Wang; PMID 24811749, 35271311]; UCHL5 [HINT, Wang; PMID 24811749, 35271311]

Intercellular roles and location: intracellular